Ma2007_HumanMetabol_woEnergy (BioModels MODEL2021729243) (part 4 of 11)

Publication: PMID 17882155

- anhydroretinol: symbol CE5014
- 13,14-dihydroxy-retinol: symbol CE5016
- ubiquinol-10: symbol CE5017
- alpha-tocopheryl hydroquinone: symbol CE5021
- alpha-tocopheryl quinone: symbol CE5022
- 5-S-glutathionyl-dopamine: symbol CE5025
- 5-S-glutathionyl-L-DOPA: symbol CE5026
- one carbon unit: symbol CE5049
- 2-methylglutaconic acid: symbol CE5068
- 21-hydroxyallopregnanolone: symbol CE5072
- 1alpha-hydroxy-23-carboxy-24,25,26,27-tetranorvitamin D3: symbol CE5079
- N-acetyl-L-cystathionine: symbol CE5082
- 1-phosphatidyl-myo-inositol 5-phosphate: symbol CE5101
- trans-2-cis,cis,cis-8,11,14-eicosatetraenoyl-CoA: symbol CE5114
- trans-3-cis-5,8,11,14-eicosapentaenoyl-CoA: symbol CE5115
- trans-3-cis-8,11,14-eicosatetraenoyl-CoA: symbol CE5116
- (3E,5Z,8Z)-tetradecatrienoyl-CoA: symbol CE5117
- trans-2-cis,cis-4,8-tetradecatrienoyl-CoA: symbol CE5118
- trans-3-cis-8-tetradecadienoyl-CoA: symbol CE5119
- trans-2-cis-8-tetradecadienoyl-CoA: symbol CE5120
- trans-3-decenoyl-CoA: symbol CE5121
- 3(S)-phytanoyl-CoA: symbol CE5122
- 3(S)-2-hydroxyphytanoyl-CoA: symbol CE5123
- 2(S)-pristanal: symbol CE5124
- (2S)-pristanoyl-CoA: symbol CE5125
- (2R)-pristanoyl-CoA: symbol CE5126
- 2(R)-pristanal: symbol CE5127
- 1-phosphatidyl-myo-inositol 3,5-bisphosphate: symbol CE5132
- 3alpha,7alpha-dihydroxy-5beta-cholestan-27-al: symbol CE5133
- 12-oxo-20-hydroxy-leukotriene B4: symbol CE5138
- 12-oxo-20-dihydroxy-leukotriene B4: symbol CE5139
- 12-oxo-20-trihydroxy-leukotriene B4: symbol CE5140
- 12,20-dioxo-leukotriene B4: symbol CE5141
- 3-oxo-11-cis-eicosenoyl-CoA: symbol CE5144
- 3(S)-hydroxy-11-cis-eicosenoyl-CoA: symbol CE5148
- trans,cis-2,11-eicosadienoyl-CoA: symbol CE5150
- 11-cis-eicosenoyl-CoA: symbol CE5151
- 3-oxo-13cis-docosenoyl-CoA: symbol CE5152
- 3(S)-hydroxy-13cis-docosenoyl-CoA: symbol CE5153
- trans,cis-2,13-docosadienoyl-CoA: symbol CE5154
- cis-13-docosenoyl-CoA: symbol CE5155
- 3-oxo-cis-15-tetracosaenoyl-CoA: symbol CE5156
- 3(S)-hydroxy-cis-15-tetracosaenoyl-CoA: symbol CE5157
- trans,cis-2,15-tetracosadienoyl-CoA: symbol CE5158
- cis-15-tetracosenoyl-CoA: symbol CE5159
- 3-oxo-cis-9-octadecenoyl-CoA: symbol CE5160
- 3(S)-hydroxy-cis-9-octadecenoyl-CoA: symbol CE5161
- trans,cis-2,9-octadecadienoyl-CoA: symbol CE5162
- 25(R)-trihydroxycoprostanoyl-CoA: symbol CE5165
- 25(S)-trihydroxycoprostanoyl-CoA: symbol CE5166
- 24(R),25(R)-varanoyl-CoA: symbol CE5168
- 24-oxo-25(R)-trihydroxycoprostanoyl-CoA: symbol CE5169
- 5-oxo-6-trans-leukotriene B4: symbol CE5178
- 6,7-dihydro-5-oxo-leukotriene B4: symbol CE5179
- NAD(P)+: symbol CE5206
- O2'-4a-cyclic-tetrahydrobiopterin: symbol CE5236
- 2-hydroxy-17beta-estradiol-4-S-glutathione: symbol CE5239
- 2-hydroxyestrone-4-S-glutathione: symbol CE5240
- 2-hydroxy-17beta-estradiol-1-S-glutathione: symbol CE5241
- 2-hydroxyestrone-1-S-glutathione: symbol CE5242
- 4-hydroxy-17beta-estradiol-2-S-glutathione: symbol CE5243
- 4-hydroxyestrone-2-S-glutathione: symbol CE5244
- 2-hydroxy-17beta-estradiol sulfate: symbol CE5245
- 4-hydroxy-17beta-estradiol sulfate: symbol CE5246
- 2-hydroxyestrone sulfate: symbol CE5247
- 4-hydroxyestrone sulfate: symbol CE5248
- 17beta-estradiol-3,4-quinone: symbol CE5249
- 17beta-estradiol-2,3-quinone: symbol CE5250
- estrone-3,4-quinone: symbol CE5251
- estrone-2,3-quinone: symbol CE5252
- 17beta-estradiol-3,4-semiquinone: symbol CE5253
- 17beta-estradiol-2,3-semiquinone: symbol CE5254
- estrone-3,4-semiquinone: symbol CE5255
- estrone-2,3-semiquinone: symbol CE5256
- 3,4-dihydro-1,4-benzothiazine-3-carboxylate: symbol CE5272
- 3,5-dihydroxy-3,4-dihydro-1,4-benzothiazine: symbol CE5274
- dopamine o-quinone: symbol CE5276
- aminochrome o-semiquinone: symbol CE5277
- dopachrome o-semiquinone: symbol CE5278
- 15-deoxy-PGD2: symbol CE5304
- 3(S),6(R)-dihydroxy-tetradec-8Z-enoate: symbol CE5305
- 3(S),8(R)-dihydroxy-6E,10Z-hexadecadienoate: symbol CE5306
- 3-oxo-10(R)-hydroxy-octadeca-6E,8E,12Z-trienoate: symbol CE5307
- 3-oxo-6(R)-hydroxy-tetradec-8-cis-enoate: symbol CE5308
- 3-oxo-8(R)-hydroxy-hexadeca-6E,10Z-dienoate: symbol CE5309
- 4(R)-hydroxy-dodec-6Z-enoate: symbol CE5310
- 6(R)-hydroxy-tetradeca-2E,4E,8Z-trienoate: symbol CE5311
- 6(R)-hydroxy-tetradeca-2E,8Z-dienoate: symbol CE5312
- 6(R)-hydroxy-tetradeca-4E,8Z-dienoate: symbol CE5313
- 8(R)-hydroxy-hexadeca-2E,4E,6E,10Z-tetraenoate: symbol CE5314
- 8(R)-hydroxy-hexadeca-2E,6E,10Z-trienoate: symbol CE5315
- 8(R)-hydroxy-hexadeca-4E,6E,10Z-trienoate: symbol CE5316
- 3(S),6(S)-dihydroxy-tetradec-8Z-enoate: symbol CE5317
- 3(S),8(S)-dihydroxy-6E,10Z-hexadecadienoate: symbol CE5318
- 3-oxo-10(S)-hydroxy-octadeca-6E,8E,12Z-trienoate: symbol CE5319
- 3-oxo-6(S)-hydroxy-tetradec-8Z-enoate: symbol CE5320
- 3-oxo-8(S)-hydroxy-hexadeca-6E,10Z-dienoate: symbol CE5321
- 4(S)-hydroxy-dodec-6Z-enoate: symbol CE5322
- 6(S)-hydroxy-tetradeca-2E,4E,8Z-trienoate: symbol CE5323
- 6(S)-hydroxy-tetradeca-2E,8Z-dienoate: symbol CE5324
- 6(S)-hydroxy-tetradeca-4E,8Z-dienoate: symbol CE5325
- 8(S)-hydroxy-hexadeca-2E,4E,6E,10Z-tetraenoate: symbol CE5326
- 8(S)-hydroxy-hexadeca-2E,6E,10Z-trienoate: symbol CE5327
- 8(S)-hydroxy-hexadeca-4E,6E-10Z-trienoate: symbol CE5328
- 3(S),12(S)-dihydroxy-5-oxo-eicosa-8E,10E,14Z-trienoyl-CoA: symbol CE5329
- 3,5-dioxo-12(S)-hydroxy-eicosa-8E,10E,14Z-trienoyl-CoA: symbol CE5331
- ganglioside GD1c: symbol CE5333
- 3-oxo-10(S)-hydroxy-octadeca-6E,8E,12Z-trienoyl-CoA: symbol CE5337
- ganglioside GT1c: symbol CE5338
- ganglioside GT2: symbol CE5339
- ganglioside GT3: symbol CE5340
- 5-oxo-12(S)-hydroxy-eicosa-2E,8E,10E,14Z-tetraenoyl-CoA: symbol CE5341
- 5-oxo-12(S)-hydroxy-eicosa-8E,10E,14Z-trienoyl-CoA: symbol CE5342
- 6,7-dihydro-5-oxo-12-epi-LTB4: symbol CE5343
- 3(S),12(R)-dihydroxy-5-oxo-eicosa-8E,10E,14Z-trienoyl-CoA: symbol CE5344
- 3,5-dioxo-12(R)-hydroxy-eicosa-8E,10E,14Z-trienoyl-CoA: symbol CE5345
- 3-oxo-10(R)-hydroxy-octadeca-6E,8E,12Z-trienoyl-CoA: symbol CE5346
- 5-oxo-12(R)-hydroxy-eicosa-2E,8E,10E,14Z-tetraenoyl-CoA: symbol CE5347
- 5-oxo-12(R)-hydroxy-eicosa-8E,10E,14Z-trienoyl-CoA: symbol CE5348
- 5-oxo-6E-12-epi-LTB4: symbol CE5349
- 6,7-dihydro-12-epi-LTB4: symbol CE5350
- 6,7-dihydro-leukotriene B4: symbol CE5352
- alpha-hydroxyisocaproic acid: symbol CE5456
- 12-oxo-20-carboxy-leukotriene B4: symbol CE5525
- 13-oxy radical-octadecadienoate: symbol CE5526
- 12,13-epoxylinoleic acid radical: symbol CE5527
- 12,13-epoxy-9-alkoxy-10E-octadecenoate: symbol CE5528
- glucosaminylphosphatidylinositol: symbol CE5529
- 7alpha,27-dihydroxycholesterol: symbol CE5530
- 12-oxo-c-LTB3: symbol CE5531
- 9,11-cycloperoxy-15-hydroperoxy-5Z,13E-eicosadienoate: symbol CE5533
- 9,11-cycloperoxy-5-hydroperoxy-6E,14Z-eicosadienoate: symbol CE5534
- 9-peroxy-5Z,7E,11Z,14Z-eicosatetraenoate: symbol CE5535
- adrenochrome: symbol CE5536
- 11-peroxy-5Z,8Z,12E,14Z-eicosatetraenoate: symbol CE5537
- noradrenochrome: symbol CE5538
- adrenochrome o-semiquinone: symbol CE5541
- noradrenochrome o-semiquinone: symbol CE5542
- 5-S-glutathionyl-dopachrome hydroquinone: symbol CE5544
- 5-S-glutathionyl-aminochrome reduced: symbol CE5545
- 5-S-glutathionyl-adrenochrome hydroquinone: symbol CE5546
- 5-S-glutathionyl-noradrenochrome hydroquinone: symbol CE5547
- sulfolithocholate: symbol CE5558
- sulfolithocholyglycine: symbol CE5559
- glycolithocholate: symbol CE5560
- 9-cis-retinal: symbol CE5575
- dehydrospermidine: symbol CE5586
- deoxyhypusine: symbol CE5588
- 13-cis-retinal: symbol CE5589
- 13-cis-retinol: symbol CE5590
- 4-OH-13-cis-retinal: symbol CE5591
- 4-OH-9-cis-retinal: symbol CE5592
- 4-OH-retinal: symbol CE5593
- 9,13-cis-retinoate: symbol CE5594
- IsoGlobotriasyl ceramide: symbol CE5614
- isoglobotetraosyl ceramide: symbol CE5618
- isoglobopentaosyl ceramide: symbol CE5620
- ganglioside GD1alpha: symbol CE5622
- ganglioside GT1aalpha: symbol CE5623
- ganglioside GQ1balpha: symbol CE5624
- salsolinol 1-carboxylate: symbol CE5626
- salsoline-1-carboxylate: symbol CE5627
- 1,2-dehydrosalsolinol: symbol CE5629
- peroxynitrite: symbol CE5643
- N-acetylglucosaminylphosphatidylinositol: symbol CE5645
- acylglucosaminylphosphatidylinositol: symbol CE5646
- alpha-mannose-glucosaminyl-acyl-phosphatidylinositol: symbol CE5647
- ethanolaminephosphate-2-mannosealpha1-4glucosaminyl-acyl-phosphatidylinositol: symbol CE5648
- mannosealpha1-6(ethanolaminephosphate-2)mannosealpha1-4(acyl)glucosaminylphosphatidylinositol: symbol CE5649
- mannosealpha1-2mannosealpha1-6(ethanolaminephosphate-2)mannosealpha1-4glucosaminyl-acyl-phosphatidylinositol: symbol CE5650
- 4-oxoretinal: symbol CE5651
- 4-oxo-9-cis-retinal: symbol CE5652
- 4-oxo-9-cis-retinoate: symbol CE5653
- 4-oxo-13-cis-retinoate: symbol CE5654
- 13'-hydroxy-gama-tocopherol: symbol CE5655
- lipoyl-AMP: symbol CE5656
- 15-oxo-lipoxin A4: symbol CE5661
- 13,14-dihydro-15-oxo-lipoxin A4: symbol CE5662
- 13,14-dihydro- lipoxin A4: symbol CE5663
- leukoaminochrome: symbol CE5665
- 1,4-benzothiazine-o-quinonimine: symbol CE5698
- 12-hydroperoxyeicosatetraenoate glyceryl ester: symbol CE5700
- N-arachidonoylphosphatidylethanolamine: symbol CE5702
- 12(S)-hydroxyarachidonylethanolamide: symbol CE5703
- 15(S)-hydroxyarachidonylethanolamide: symbol CE5704
- 8-hydroxyeicosatetraenoate: symbol CE5705
- 11-hydroxyeicosatetraenoate glyceryl ester: symbol CE5707
- 15-oxo-Prostaglandin E2 glyceryl ester: symbol CE5708
- 11'-carboxy-gama-chromanol: symbol CE5718
- 9'-carboxy-gama-chromanol: symbol CE5719
- 7'-carboxy-gama-chromanol: symbol CE5721
- 5'-carboxy-gama-chromanol: symbol CE5723
- 15-oxo-Prostaglandin E2 ethanolamide: symbol CE5724
- Prostaglandin PGE2 1-glyceryl ester: symbol CE5726
- Prostaglandin PGE2 3-glyceryl ester: symbol CE5727
- Prostaglandin PGB2 glyceryl ester: symbol CE5730
- ganglioside GA2 II3-sulfate: symbol CE5738
- ganglioside GA2 II3,III3-bis-sulfate: symbol CE5739
- ganglioside GA2 III3-sulfate: symbol CE5740
- GalNAc-GM1: symbol CE5741
- N-retinylidene-N-retinylethanolamine: symbol CE5747
- iso-A2E(13-cis): symbol CE5752
- iso-A2E(11-cis): symbol CE5753
- iso-A2E(9-cis): symbol CE5754
- iso-A2E(9,13-di-cis): symbol CE5755
- 9-cis-retinoyl-beta-D-glucuronide: symbol CE5756
- 4-oxo-9-cis-retinoyl-beta-glucuronide: symbol CE5757
- iso-A2E(9'-cis): symbol CE5775
- iso-A2E(11'-cis): symbol CE5776
- neuromedin C: symbol CE5781
- somatostatin: symbol CE5782
- Somatostatin fragment 3-14: symbol CE5783
- kinetensin: symbol CE5786
- kinetensin 1-3: symbol CE5787
- kinetensin 1-7: symbol CE5788
- kinetensin 1-8: symbol CE5789
- kinetensin 4-7: symbol CE5790
- kinetensin 4-8: symbol CE5791
- neuromedin B: symbol CE5794
- neuromedin B (1-3): symbol CE5795
- neuromedin B (4-10): symbol CE5796
- neuromedin N: symbol CE5797
- neuromedin N (1-4): symbol CE5798
- glycinamide: symbol CE5799
- oxytocin 1-8: symbol CE5800
- ganglioside GP1calpha: symbol CE5806
- 20-hydroxy-5S-HETE: symbol CE5815
- neuromedin C 1-8: symbol CE5818
- histidyl-prolinamide: symbol CE5820
- gonadotropin releasing hormone 1-5: symbol CE5821
- glycyl-leucyl-arginyl-prolyl-glycinamide: symbol CE5822
- arginine vasopressin 1-8: symbol CE5823
- 3-methylthiopropionyl-CoA: symbol CE5824
- leucyl-methioninamide: symbol CE5827
- 5,9,11-trihydroxyprosta-6E,14Z-dien-1-oate: symbol CE5828
- 5-HT-moduline: symbol CE5829
- 8alpha-hydroxytocopherone: symbol CE5835
- 7,8-epoxy-8alpha-hydroperoxytocopherone: symbol CE5837
- 5,6-epoxy-alpha-tocopheryl quinone: symbol CE5838
- 4alpha,5-epoxy-8alpha-hydroperoxytocopherone: symbol CE5839
- 2,3-epoxy-alpha-tocopheryl quinone: symbol CE5840
- peroxyl radical: symbol CE5841
- 13'-hydroxy-alpha-tocopherol: symbol CE5842
- 13'-carboxy-alpha-tocopherol: symbol CE5843
- 7'-carboxy-alpha-chromanol: symbol CE5844
- 5'-carboxy-alpha-chromanol: symbol CE5845
- 11'-carboxy-gama-tocotrienol: symbol CE5846
- 9'-carboxy-gama-tocotrienol: symbol CE5847
- 7'-carboxy-gama-tocotrienol: symbol CE5848
- 7'-carboxy-alpha-tocotrienol: symbol CE5849
- 11'-carboxy-alpha-tocotrienol: symbol CE5850
- 9'-carboxy-alpha-tocotrienol: symbol CE5851
- alpha-CEHC-glucuronide: symbol CE5853
- gama-CEHC-glucuronide: symbol CE5854
- 11'-carboxy-alpha-chromanol: symbol CE5855
- 9'-carboxy-alpha-chromanol: symbol CE5856
- 5-sulfatoxy-N-acetylserotonin: symbol CE5859
- N-acetyl-5-methoxykynuramine: symbol CE5860
- L-leucyl-L-serine: symbol CE5865
- L-alanyl-L-leucine: symbol CE5866
- N-acetyl-seryl-aspartyl-lysyl-proline: symbol CE5867
- N-acetyl-seryl-aspartate: symbol CE5868
- lysyl-proline: symbol CE5869
- 2-methylglutaconyl-CoA: symbol CE5875
- 2beta-hydroxyprogesterone: symbol CE5888
- dermatan sulfate N-acetyl-D-galactosamine: symbol CE5895
- heparan sulfate N-acetyl-D-galactosamine: symbol CE5896
- keratan sulfate N-acetyl-D-galactosamine: symbol CE5897
- pentyl radical: symbol CE5898
- hydroxyl radical: symbol CE5899
- dermatan sulfate N-acetyl-D-galactosamine-4-sulfaten: symbol CE5900
- chondroitin N-acetyl-D-galactosamine-6-sulfaten: symbol CE5901
- heparan sulfate N-acetyl-D-galactosamine-6-sulfaten: symbol CE5902
- keratan sulfate N-acetyl-D-galactosamine-6-sulfaten: symbol CE5903
- Cytochrome c (FeIII): symbol CE5918
- Cytochrome c (FeIV)-oxo: symbol CE5919
- 13-oxo-9Z,11E-tridecadienoate: symbol CE5920
- octanoate radical: symbol CE5921
- 12,13-epoxy-9-hydroperoxy-10E-octadecenoate: symbol CE5922
- 9,11,15-trihydroxyprosta-5Z,13E-dien-1-oate: symbol CE5924
- 12-peroxy-5Z,8Z,10E,14Z-eicosatetraenoate: symbol CE5925
- 11,15-cyclo-12,14-cycloperoxy-8-hydroperoxy-5Z,9E-eicosadienoic: symbol CE5926
- 8-peroxy-5Z,9E,11Z,14Z-eicosatetraenoate: symbol CE5928
- 11,15-cyclo-8,12,14-trihydroxy-(5Z,9E)-eicosadienoic acid: symbol CE5929
- 5,9-cyclo-6,8-cycloperoxy-12-hydroperoxy-(10E,14Z)-eicosadienoic acid: symbol CE5930
- 5,9-cyclo-6,8,12-trihydroxy-(10E,14Z)-eicosadienoic acid: symbol CE5931
- 13,14-epoxy-retinol: symbol CE5932
- 3(R)-hydroxy-pristanoyl-CoA: symbol CE5934
- (2S,6R,10R)-trimethyl-hendecanoyl-CoA: symbol CE5935
- (2R,6R,10R)-trimethyl-hendecanoyl-CoA: symbol CE5936
- (4R,8R,12R)-trimethyl-2E-tridecenoyl-CoA: symbol CE5938
- 3-oxo-(4R,8R,12R)-trimethyl-tridecanoyl-CoA: symbol CE5939
- 3(R)-hydroxy-(4R,8R,12R)-trimethyl-tridecanoyl-CoA: symbol CE5940
- (2S,6R,10R)-trimethyl-2E-hendecenoyl-CoA: symbol CE5941
- 3-oxo-(2S,6R,10R)-trimethyl-hendecanoyl-CoA: symbol CE5942
- 3(R)-hydroxy-(2S,6R,10)-trimethyl-hendecanoyl-CoA: symbol CE5943
- 10,11-dihydro-12-oxo-LTB4: symbol CE5944
- 10,11-dihydro-20-dihydroxy-LTB4: symbol CE5945
- 10,11-dihydro-20-trihydroxy-leukotriene B4: symbol CE5946
- 20-COOH-10,11-dihydro-LTB4: symbol CE5947
- trans,trans,cis-geranyl-geranyl-PP: symbol CE5956
- dehydrodolichyl-P: symbol CE5963
- EtNP-Man-Man-(EtNP)Man-GlcN-acyl-PI: symbol CE5964
- EtNP-Man-(EtNP)Man-(EtNP)Man-GlcN-acyl-PI: symbol CE5965
- 3-oxo-5(S),12(R)-dihydroxy-eicosa-8-trans-6,14-cis-trienoyl-CoA: symbol CE5966
- 3(S),10(R)-OH-octadeca-6-trans-4,12-cis-trienoyl-CoA: symbol CE5967
- 3(S),10(R)-OH-octadeca-6-trans-4,12-cis-trienoate: symbol CE5968
- 10,11-dihydro-LTB4-CoA: symbol CE5969
- 5(S),12(R)-dihydroxy-eicosa-2,8-trans-6,14-cis-tetraenoyl-CoA: symbol CE5970
- 3(S),5(S),12(R)-trihydroxy-eicosa-8-trans-6,14-cis-trienoyl-CoA: symbol CE5971
- 12-oxo-10,11-dihydro-20-COOH-LTB4: symbol CE5976
- melatonin radical: symbol CE5982
- L-threose: symbol CE5985
- 5-nitro-gama-tocopherol: symbol CE5986
- 20-oxo-leukotriene E4: symbol CE5994
- 20-COOH-leukotriene E4: symbol CE5995
- nitrosoperoxycarbonate: symbol CE6000
- 24,25,26,27-tetranor-1alpha,23-dihydroxyvitamin D3: symbol CE6026
- 24,25,26,27-tetranor-23-oxo-hydroxyvitamin D3: symbol CE6027
- 11-desoxycorticosterone sulfate: symbol CE6029
- androsterone sulfate: symbol CE6031
- 5alpha-dihydrotestosterone sulfate: symbol CE6032
- L-dopa 3-O-sulfate: symbol CE6034
- bile alcohol: symbol CE6162
- bile alcohol glucuronide: symbol CE6164
- 20-CoA-20-oxo-leukotriene B4: symbol CE6182
- 18,20-dioxo-20-CoA-leukotriene B4: symbol CE6183
- 18-CoA-18-oxo-dinorleukotriene B4: symbol CE6184
- omega-carboxy-trinor-leukotriene B4: symbol CE6185
- 18E-20-oxo-20-CoA-LTB4: symbol CE6186
- 20-CoA-20-oxo-18R-hydroxyleucotriene B4: symbol CE6187
- CoA-omega-COOH-dinor-LTE4: symbol CE6188
- CoA-20-COOH-18-oxo-LTE4: symbol CE6189
- CoA-20-COOH-LTE4: symbol CE6190
- 18E-20-oxo-20-CoA-LTE4: symbol CE6191
- 18(R)-hydroxy-20-oxo-20-CoA-LTE4: symbol CE6192
- 18-carboxy-dinor-LTE4: symbol CE6193
- norepinephrine sulfate: symbol CE6194
- CoA-omega-COOH-tetranor-LTE3: symbol CE6195
- epinephrine sulfate: symbol CE6196
- omega-COOH-tetranor-LTE3: symbol CE6197
- 16,18-oxo-18-CoA-dinor-LTE4: symbol CE6198
- 3-methoxy-4-hydroxymandelate sulfate: symbol CE6202
- 3-methoxytyramine sulfate: symbol CE6203
- CoA-18-COOH-16E-dinor-LTE5: symbol CE6204
- 5-methoxytryptophol: symbol CE6205
- gama-tocopheryl quinone: symbol CE6219
- 1-lyso-2-alkyl-phosphatidylcholine: symbol CE6221
- 16E-18-oxo-18-CoA-dinor-LTE4: symbol CE6225
- 16(S)-hydroxy-18-oxo-18-CoA-LTE4: symbol CE6226
- CoA-18-COOH-15E-dinor-LTE4: symbol CE6227
- 13E-tetranor-16-oxo-16-CoA-LTE4: symbol CE6228
- 13E-tetranor-16-carboxy-LTE4: symbol CE6229
- 15-hydroperoxyeicosa-8Z,11Z,13E-trienoate: symbol CE6230
- prostaglandin G1: symbol CE6232
- prostaglandin H1: symbol CE6234
- S-(PGA2)-glutathione: symbol CE6235
- S-(9-hydroxy-PGA2)-glutathione: symbol CE6236
- S-(9-hydroxy-PGA1)-glutathione: symbol CE6238
- 9-deoxy-delta12-PGD2: symbol CE6240
- S-(9-deoxy-delta12-PGD2)-glutathione: symbol CE6241
- S-(PGJ2)-glutathione: symbol CE6242
- S-(9-deoxy-delta9,12-PGD2)-glutathione: symbol CE6243
- S-(11-hydroxy-9-deoxy-delta12-PGD2)-glutathione: symbol CE6244
- S-(11-OH-9-deoxy-delta9,12-PGD2)-glutathione: symbol CE6245
- 5,12-DiHETE: symbol CE6246
- 5,12,20-TriHETE: symbol CE6247
- 20-OH-hepoxilin A3: symbol CE6248
- hepoxilin A3-C: symbol CE6250
- 12,20-DiHETE: symbol CE6251
- urate radical: symbol CE6252
- 1,4-benzothiazinyl-alanine: symbol CE6259
- alcohol acceptor of glucuronate: symbol CE6272
- beta-D-glucuronoside-acceptor: symbol CE6273
- N,N-dimethyldopaminequinone: symbol CE6316
- N,N-dimethylindoliumolate: symbol CE6317
- 1-acyl-2-lyso-phosphatidylcholine: symbol CE6321
- 1-alkyl-2-acyl-sn-glycerol: symbol CE6326
- 1-alkyl (or alkenyl)-2-acyl-sn-glycero-3-phosphocholine: symbol CE6330
- 1-O-1'-alkenyl-2-acyl-phosphatidylethanolamine: symbol CE6364
- alkylacylglycerophosphoethanolamine: symbol CE6365
- 3,5-diiodo-L-thyronine: symbol CE6369
- 11-HpODE: symbol CE6415
- gama-L-glutamyl-dipeptide: symbol CE6417
- 8-peroxy-docosahexaenoate: symbol CE6420
- 11-peroxy-docosahexaenoate: symbol CE6423
- 7-peroxy-docosahexaenoate: symbol CE6426
- 14-peroxy-docosahexaenoate: symbol CE6429
- 10-peroxy-docosahexaenoate: symbol CE6432
- 17-peroxy-docosahexaenoate: symbol CE6435
- 16-peroxy-docosahexaenoate: symbol CE6438
- 14-peroxy-docosahexaenoate: symbol CE6441
- 4-hydroperoxy-H4-neuroprostane: symbol CE6444
- 7-hydroperoxy-H4-neuroprostane: symbol CE6445
- 11-hydroperoxy-H4-neuroprostane: symbol CE6446
- 10-hydroperoxy-H4-neuroprostane: symbol CE6447
- 14-hydroperoxy-H4-neuroprostane: symbol CE6448
- 13-hydroperoxy-H4-neuroprostane: symbol CE6449
- 17-hydroperoxy-H4-neuroprostane: symbol CE6450
- 20-hydroperoxy-H4-neuroprostane: symbol CE6451
- 4-hydroxy-E4-neuroprostane: symbol CE6452
- 4-hydroxy-D4-neuroprostane: symbol CE6453
- 7-hydroxy-E4-neuroprostane: symbol CE6454
- 7-hydroxy-D4-neuroprostane: symbol CE6455
- 11-hydroxy-E4-neuroprostane: symbol CE6456
- 11-hydroxy-D4-neuroprostane: symbol CE6457
- 10-hydroxy-E4-neuroprostane: symbol CE6458
- 10-hydroxy-D4-neuroprostane: symbol CE6459
- 14-hydroxy-E4-neuroprostane: symbol CE6460
- 14-hydroxy-D4-neuroprostane: symbol CE6461
- 13-hydroxy-E4-neuroprostane: symbol CE6462
- 13-hydroxy-D4-neuroprostane: symbol CE6463
- 17-hydroxy-E4-neuroprostane: symbol CE6464
- 17-hydroxy-D4-neuroprostane: symbol CE6465
- 20-hydroxy-E4-neuroprostane: symbol CE6466
- 20-hydroxy-D4-neuroprostane: symbol CE6467
- 5-oxo-(7E,9E,11Z,14Z)-eicosatetraenoate: symbol CE6473
- 5,6-DiHETE: symbol CE6474
- alkylglycerol: symbol CE6488
- alkyldiacylglycerol: symbol CE6492
- 2-lyso-phosphatidylethanolamine: symbol CE6493
- fatty aldehyde: symbol CE6495
- 1-O-alk-1'-enyl-2-lyso-phosphatidylethanolamine: symbol CE6498
- alk-1-enyl-glycerol: symbol CE6499
- alk-1-enyl-2-lyso-glycerophosphate: symbol CE6501
- 9,10-12,13-diepoxy-octadecanoate: symbol CE6502
- alk-1-enyl-acylglycerol: symbol CE6503
- 1-hydroperoxy-8-carboxyoctyl 3,4-epoxynon-(2E)-enyl ether: symbol CE6504
- 3,4-epoxynonanal: symbol CE6506
- 5-hydroperoxy-EPA: symbol CE6508
- 5,6-epoxy-(8Z,11Z,14Z)-eicosatrienoic acid: symbol CE6509
- 8,9-epoxy-(5Z,11Z,14Z)-eicosatrienoic acid: symbol CE6510
- 5,6-dihydro-7-biopterin: symbol CE6511
- ganglioside GP1c: symbol CE6559
- ganglioside GM4: symbol CE6569
- 9-cis-beta-carotene: symbol CE6579
- APE: symbol CE6583
- A2PE: symbol CE6584
- A2PE-H2: symbol CE6585
- gama-tocopheroxyl radical: symbol CE7047
- 12-oxo-(5Z,8Z,10E)-heptadecatrienoic acid: symbol CE7054
- acylethanolamide: symbol CE7059
- 13'-carboxy-gama-tocotrienol: symbol CE7072
- 13'-dihydroxy-gama-tocotrienol: symbol CE7073
- 13'-hydroxy-gama-tocotrienol: symbol CE7074
- plasmanylethanolamine: symbol CE7077
- 1-acyl-2-lyso-phosphatidylserine: symbol CE7078
- leukotriene A5: symbol CE7079
- 15(S)-hydroperoxy-EPE: symbol CE7080
- 15(R)-HEPE: symbol CE7081
- 15(S)-HEPE: symbol CE7082
- leukotriene B5: symbol CE7083
- 5,12-dihydroxy-6E-LTB5: symbol CE7084
- 5-HEPE: symbol CE7085
- leukotriene C5: symbol CE7086
- leukotriene D5: symbol CE7087
- PGH3: symbol CE7088
- 11R-HEPE: symbol CE7089
- 18R-HEPE: symbol CE7090
- 15(R)-hydroperoxy-EPE: symbol CE7091
- 15-oxo-PGE1: symbol CE7092
- 13,14-dihydro-15-oxo-PGE1: symbol CE7093
- 13,14-dihydro-PGE1: symbol CE7094
- 5,15-DiHETE: symbol CE7096
- 5-oxo-12(S)-hydroxy-eicosa-6E,8Z,10E,14Z-tetraenoate: symbol CE7097
- 1-alkyl-2-acyl-sn-glycero-3-phosphocholine: symbol CE7098
- 8alpha-hydroxy-gama-tocopherone: symbol CE7101
- acid acceptor of glucuronate: symbol CE7103
- 11-dehydro-15-keto-TXB2: symbol CE7105
- 11-dehydro-13,14-dihydro-15-oxo-TXB2: symbol CE7106
- 11-dehydro-2,3-dinor-TXB2: symbol CE7107
- 5(S),6(S)-epoxy-15(R)-HEPE: symbol CE7109
- 5,6-epoxy,18R-HEPE: symbol CE7110
- 5-oxo-EPE: symbol CE7111
- 15-epi-lipoxin A5: symbol CE7112
- 15-epi-lipoxin B5: symbol CE7113
- 5,12,18R-TriHEPE: symbol CE7114
- 20-hydroxy-leukotriene B5: symbol CE7115
- alpha-tocotrienoxyl radical: symbol CE7122
- 13'-hydroxy-alpha-tocotrienol: symbol CE7144
- 13'-carboxy-alpha-tocotrienol: symbol CE7145
- 14,15-DiHETE: symbol CE7172
- cis-urocanate: symbol CE7217
- S-[2-carboxy-1-(1H-imidazol-4-yl)ethyl]-3-thiolactate: symbol CE7218
- S-[2-carboxy-1-(1H-imidazol-4-yl)ethyl]glutathione: symbol CE7220
- 12-HETrE: symbol CE7221
- 13-HETE: symbol CE7228
- 7-HETE: symbol CE7231
- 10-HETE: symbol CE7234
- 16-HETE: symbol CE7242
- 18-HETE: symbol CE7243
- 17-HETE: symbol CE7244
- IdoAbeta-1-3GalNAcbeta-1-4GlcAbeta-1-3Galbeta-1-3Galbeta-1-4Xylbeta-1-Ser-peptide: symbol CN0001
- GalNAcbeta-1-4IdoAbeta-1-3GalNAcbeta-1-4GlcAbeta-1-3Galbeta-1-3Galbeta-1-4Xylbeta-1-Ser-peptide: symbol CN0002
- GlcAbeta-1-3GalNAcbeta-1-4IdoAbeta-1-3GalNAcbeta-1-4GlcAbeta-1-3Galbeta-1-3Galbeta-1-4Xylbeta-1-Ser-peptide: symbol CN0003
- IdoAbeta-1-3GalNAcbeta-1-4IdoAbeta-1-3GalNAcbeta-1-4GlcAbeta-1-3Galbeta-1-3Galbeta-1-4Xylbeta-1-Ser-peptide: symbol CN0004
- Chondroitin sulfate C: symbol CN0005
- Chondroitin sulfate D: symbol CN0006
- Chondroitin sulfate E: symbol CN0007
- pheomelanin: symbol CN0008
- Benzo[a]pyrene-2,3-diol: symbol CN0009
- Benzo[a]pyrene-4,5-diol: symbol CN0010
- Benzo[a]pyrene-9,10-diol: symbol CN0011
- Benzo[a]pyrene-2,3-oxide: symbol CN0012
- Benzo[a]pyrene-2,3-diol glucuronoside: symbol CN0013
- Benzo[a]pyrene-4,5-diol glucuronoside: symbol CN0014
- Benzo[a]pyrene-9,10-diol glucuronoside: symbol CN0015
- Dibenzo[a,l]pyrene: symbol CN0016
- Dibenzo[a,l]pyrene-11,12-epoxide: symbol CN0017
- Dibenzo[a,l]pyrene-11,12-diol: symbol CN0018
- Dibenzo[a,l]pyrene-11,12-diol-13,14-epoxide: symbol CN0019
- 7,12-Dimethylbenz[a]anthracene: symbol CN0020
- 7,12-Dimethylbenz[a]anthracene-3,4-oxide: symbol CN0021
- 7,12-Dimethylbenz[a]anthracene-3,4-diol: symbol CN0022
- 7,12-Dimethylbenz[a]anthracene-3,4-diol-1,2-epoxide: symbol CN0023
- (GlcNAc)2 (Man)3 (PP-Dol)1: symbol G00005
- (Glc)3 (GlcNAc)2 (Man)9 (PP-Dol)1: symbol G00008
- (Glc)3 (GlcNAc)2 (Man)9 (Asn)1: symbol G00009
- (Glc)1 (GlcNAc)2 (Man)9 (Asn)1: symbol G00010
- (GlcNAc)2 (Man)9 (Asn)1: symbol G00011
- (GlcNAc)2 (Man)5 (Asn)1: symbol G00012
- (GlcNAc)3 (Man)5 (Asn)1: symbol G00013
- (GlcNAc)3 (Man)3 (Asn)1: symbol G00014
- (GlcNAc)4 (Man)3 (Asn)1: symbol G00015
- (GlcNAc)4 (LFuc)1 (Man)3 (Asn)1: symbol G00016
- (Gal)2 (GlcNAc)4 (LFuc)1 (Man)3 (Asn)1: symbol G00017
- (Gal)2 (GlcNAc)4 (LFuc)1 (Man)3 (Neu5Ac)2 (Asn)1: symbol G00018
- (GlcNAc)5 (Man)3 (Asn)1: symbol G00019
- (GlcNAc)5 (Man)3 (Asn)1: symbol G00020
- (GlcNAc)6 (Man)3 (Asn)1: symbol G00021
- (GlcNAc)7 (Man)3 (Asn)1: symbol G00022
- (GalNAc)1 (Ser/Thr)1: symbol G00023
- (Gal)1 (GalNAc)1 (Neu5Ac)2 (Ser/Thr)1: symbol G00027
- (GalNAc)1 (GlcNAc)1 (Ser/Thr)1: symbol G00031
- (GalNAc)1 (Neu5Ac)1 (Ser/Thr)1: symbol G00035
- (Gal)3 (Glc)1 (GlcNAc)1 (Cer)1: symbol G00038
- (Gal)3 (Glc)1 (GlcNAc)1 (LFuc)2 (Cer)1: symbol G00040
- (Gal)2 (GalNAc)1 (Glc)1 (GlcNAc)1 (LFuc)1 (Cer)1: symbol G00042
- (Gal)2 (GalNAc)1 (Glc)1 (GlcNAc)1 (LFuc)2 (Cer)1: symbol G00043
- (Gal)2 (Glc)1 (GlcNAc)1 (LFuc)2 (Cer)1: symbol G00045
- (Gal)2 (Glc)1 (GlcNAc)1 (LFuc)1 (Cer)1: symbol G00046
- (Gal)2 (Glc)1 (GlcNAc)1 (Neu5Ac)1 (Cer)1: symbol G00047
- (Gal)2 (Glc)1 (GlcNAc)1 (LFuc)1 (Neu5Ac)1 (Cer)1: symbol G00048
- (Gal)3 (Glc)1 (GlcNAc)1 (Cer)1: symbol G00051
- (Gal)3 (Glc)1 (GlcNAc)1 (LFuc)1 (Cer)1: symbol G00052
- (Gal)2 (Glc)1 (GlcNAc)1 (LFuc)1 (Cer)1: symbol G00055
- (Gal)2 (Glc)1 (GlcNAc)1 (LFuc)2 (Cer)1: symbol G00056
- (Gal)3 (GalNAc)1 (Glc)1 (GlcNAc)1 (LFuc)1 (Cer)1: symbol G00057
- (Gal)3 (GalNAc)1 (Glc)1 (GlcNAc)1 (LFuc)2 (Cer)1: symbol G00058
- (Gal)3 (GalNAc)2 (Glc)1 (GlcNAc)1 (LFuc)2 (Cer)1: symbol G00059
- (Gal)2 (Glc)1 (GlcNAc)1 (LFuc)1 (Cer)1: symbol G00060
- (Gal)2 (Glc)1 (GlcNAc)1 (Neu5Ac)1 (Cer)1: symbol G00061
- (Gal)2 (Glc)1 (GlcNAc)1 (LFuc)1 (Neu5Ac)1 (Cer)1: symbol G00063
- (Gal)2 (Glc)1 (GlcNAc)1 (Neu5Ac)2 (Cer)1: symbol G00064
- (Gal)3 (Glc)1 (GlcNAc)2 (Cer)1: symbol G00067
- (Gal)3 (Glc)1 (GlcNAc)3 (Cer)1: symbol G00068
- (Gal)4 (Glc)1 (GlcNAc)3 (Cer)1: symbol G00069
- (Gal)3 (Glc)1 (GlcNAc)2 (LFuc)1 (Cer)1: symbol G00071
- (Gal)3 (GalNAc)1 (Glc)1 (GlcNAc)2 (LFuc)1 (Cer)1: symbol G00072
- (Gal)4 (GalNAc)1 (Glc)1 (GlcNAc)2 (LFuc)1 (Cer)1: symbol G00073
- (Gal)4 (GalNAc)1 (Glc)1 (GlcNAc)2 (LFuc)2 (Cer)1: symbol G00074
- (Gal)4 (GalNAc)2 (Glc)1 (GlcNAc)2 (LFuc)2 (Cer)1: symbol G00075
- (Gal)3 (Glc)1 (GlcNAc)2 (LFuc)1 (Cer)1: symbol G00076
- (Gal)3 (Glc)1 (GlcNAc)3 (Cer)1: symbol G00077
- (Gal)4 (Glc)1 (GlcNAc)3 (Cer)1: symbol G00078
- (Gal)4 (Glc)1 (GlcNAc)3 (LFuc)2 (Cer)1: symbol G00079
- (Gal)3 (Glc)1 (GlcNAc)2 (LFuc)2 (Cer)1: symbol G00081
- (Gal)3 (Glc)1 (GlcNAc)2 (LFuc)3 (Cer)1: symbol G00082
- (Gal)4 (Glc)1 (GlcNAc)2 (LFuc)1 (Cer)1: symbol G00083
- (Gal)4 (Glc)1 (GlcNAc)3 (LFuc)1 (Cer)1: symbol G00084
- (Gal)4 (Glc)1 (GlcNAc)3 (LFuc)2 (Cer)1: symbol G00085
- (Gal)4 (Glc)1 (GlcNAc)3 (LFuc)3 (Cer)1: symbol G00086
- (Gal)3 (Glc)1 (GlcNAc)2 (Neu5Ac)1 (Cer)1: symbol G00087
- (Gal)3 (Glc)1 (GlcNAc)2 (Neu5Ac)1 (Cer)1: symbol G00088
- (Gal)3 (Glc)1 (GlcNAc)2 (LFuc)1 (Cer)1: symbol G00089
- (Gal)3 (Glc)1 (GlcNAc)2 (LFuc)2 (Cer)1: symbol G00090
- (Gal)3 (Glc)1 (GlcNAc)2 (LFuc)1 (Neu5Ac)1 (Cer)1: symbol G00091
- (Gal)3 (GalNAc)1 (Glc)1 (Cer)1: symbol G00097
- (Gal)3 (GalNAc)1 (Glc)1 (Neu5Ac)1 (Cer)1: symbol G00098
- (Gal)3 (GalNAc)1 (Glc)1 (LFuc)1 (Cer)1: symbol G00099
- (Gal)3 (GalNAc)1 (Glc)1 (GlcNAc)1 (Cer)1: symbol G00102
- (Gal)4 (GalNAc)1 (Glc)1 (GlcNAc)1 (Cer)1: symbol G00103
- (Gal)4 (GalNAc)1 (Glc)1 (GlcNAc)1 (LFuc)1 (Cer)1: symbol G00104
- (Gal)1 (GalNAc)1 (Glc)1 (Neu5Ac)3 (Cer)1: symbol G00119
- (Gal)2 (GalNAc)1 (Glc)1 (Neu5Ac)3 (Cer)1: symbol G00120
- (Gal)2 (GalNAc)1 (Glc)1 (Neu5Ac)4 (Cer)1: symbol G00121
- (Gal)2 (GalNAc)1 (Glc)1 (Neu5Ac)5 (Cer)1: symbol G00122
- (Gal)2 (GalNAc)1 (Glc)1 (Neu5Ac)1 (Cer)1: symbol G00125
- (Gal)2 (GalNAc)1 (Glc)1 (Neu5Ac)2 (Cer)1: symbol G00126
- (Gal)2 (GalNAc)1 (Glc)1 (Neu5Ac)2 (Cer)1: symbol G00127
- (Gal)2 (GalNAc)1 (Glc)1 (Neu5Ac)3 (Cer)1: symbol G00128
- (Gal)2 (GalNAc)1 (Glc)1 (Neu5Ac)4 (Cer)1: symbol G00129
- (GlcN)1 (Ino(acyl)-P)1 (Man)4 (EtN)1 (P)1: symbol G00140
- (GlcN)1 (Ino(acyl)-P)1 (Man)4 (EtN)2 (P)2: symbol G00141
- (GlcNAc)1 (Ino-P)1: symbol G00143
- (GlcN)1 (Ino-P)1: symbol G00144